Transport; Inner Membrane in Escherichia coli ATCC 8739
Subsystem of iEcolC_1368, a genome-scale metabolic model of Escherichia coli ATCC 8739. It holds 7 reactions and 1 gene.

- H+ [periplasm] + S-Methyl-L-methionine [periplasm] -> H+ [cytosol] + S-Methyl-L-methionine [cytosol]. S-methylmethionine permease (periplasm), no gene assigned.
- 5-Dehydro-D-gluconate [periplasm] + H+ [periplasm] <-> 5-Dehydro-D-gluconate [cytosol] + H+ [cytosol]. 5-Dehydro-D-gluconate transport via proton symport, reversible (periplasm), no gene assigned.
- H+ [periplasm] + L-Idonate [periplasm] <-> H+ [cytosol] + L-Idonate [cytosol]. L-idonate transport via proton symport, reversible (periplasm) (EC 3.6.3), no gene assigned.
- H+ [periplasm] + Xanthosine [periplasm] <-> H+ [cytosol] + Xanthosine [cytosol]. Xanthosine transport via proton symport (periplasm), no gene assigned.
- H+ [periplasm] + Uridine [periplasm] <-> H+ [cytosol] + Uridine [cytosol]. Uridine transport in via proton symport (periplasm), no gene assigned.
- H+ [cytosol] + Indole [cytosol] -> H+ [periplasm] + Indole [periplasm]. Indole transport via proton symport, irreversible (periplasm), encoded by EcolC_3153.
- Cytidine [periplasm] + H+ [periplasm] <-> Cytidine [cytosol] + H+ [cytosol]. Cytidine transport in via proton symport (periplasm), no gene assigned.